Zfp692: innate immunity interactions
Curated in InnateDB. Organism: Mus musculus.

Complex of 291 interactors (physical association; G3bp1 rna, Mug1 rna, Sepsecs rna, Kif24 rna, Rtn3 rna, Tmem210 rna, Bpifb5 rna, Bcas1 rna, Mamld1 rna, 4933411K16Rik rna, Mfge8 rna, Tead3 rna, Cope rna, P4htm rna, Dnttip1 rna, Rab11fip2 rna, Dnajc10 rna, Src rna, Fbxo28 rna, Fstl4 rna, Mrpl15 rna, Zc3h10 rna, Mob3b rna, Mt4 rna, Bdkrb1 rna, Hmox1 rna, 6030452D12Rik rna, Ubr3 rna, Ikbke rna, Ctnna1 rna, Dcaf7 rna, Kndc1 rna, Camk1g rna, Dcaf5 rna, Hira rna, Ranbp2 rna, Kpnb1 rna, Mink1 rna, BC025446 rna, 1700019G17Rik rna, Ddx17 rna, Taar9 rna, Pgf rna, Mapk8ip2 rna, Rps2 rna, Slc25a4 rna, Chid1 rna, Slc25a1 rna, Pycrl rna, Tmprss3 rna, Gm6460 rna, Draxin rna, Tnxb rna, Fus rna, Rangap1 rna, Stk17b rna, Gtpbp6 rna, Fgfr4 rna, Miox rna, 2310061C15Rik rna, Tnrc6c rna, Nlrc5 rna, Epn1 rna, Dlst rna, Neu1 rna, Asb13 rna, Rere rna, Luc7l2 rna, Srsf1 rna, Ccnc rna, Ebf4 rna, Chd4 rna, Mknk2 rna, Hadh rna, Scarf2 rna, 2310036O22Rik rna, Acsf2 rna, Cxcr4 rna, Ddi2 rna, Mtch2 rna, Zfp692 rna, Ifngr2 rna, March6 rna, Rundc3a rna, Snhg3 rna, Kpna2 rna, Sox15 rna, BC005537 rna, Hdac10 rna, Pcsk7 rna, Npm3 rna, Pfkl rna, Gabarap rna, Serpina10 rna, Ddx51 rna, Sdk2 rna, Csnk1g2 rna, Pi4ka rna, Rnf115 rna, Sumo3 rna, Gnpat rna, Masp2 rna, Tbrg4 rna, Vamp2 rna, Sdf2l1 rna, Alg9 rna, Cth rna, Parvg rna, Tssk5 rna, Sh3rf1 rna, Zranb2 rna, Sec24c rna, Recql5 rna, Psmd6 rna, Parl rna, Rsl24d1 rna, Rnf5 rna, Mdn1 rna, Rab4b rna, Rexo1 rna, Thumpd3 rna, Atp13a2 rna, Pou2af1 rna, Timm23 rna, Chd3 rna, Tmbim6 rna, Ifrd2 rna, Srsf5 rna, Gnas rna, Smg5 rna, Hnrnpab rna, Mal rna, Pex19 rna, Srpr rna, Rnf4 rna, Olfr1163 rna, Traf2 rna, Bap1 rna, Aspa rna, Shisa5 rna, Acaca rna, Ddx50 rna, Olfr684 rna, Rbx1 rna, Coq6 rna, Dtnb rna, Eif4g1 rna, Morc2a rna, Opn5 rna, Anapc2 rna, Lrrc33 rna, Rabggtb rna, Pdia6 rna, Tcf3 rna, Glt8d1 rna, Wdr61 rna, Inhbb rna, Adnp2 rna, Ilf3 rna, Ubp1 rna, Ranbp3 rna, R3hdm1 rna, Mcm7 rna, Xrn2 rna, Hiat1 rna, Mcm4 rna, Pa2g4 rna, P2rx4 rna, Dand5 rna, Slc29a1 rna, Elovl1 rna, Ccna2 rna, Rbm38 rna, Dtymk rna, Appbp2 rna, ORF61 rna, Mef2d rna, Mkrn1 rna, Tkt rna, Ddx49 rna, Dgkz rna, Amy1 rna, Nat10 rna, Ankzf1 rna, Cabin1 rna, Ptp4a2 rna, Lactb2 rna, Pml rna, Imp3 rna, Polr2d rna, Bst2 rna, Emd rna, 2010204K13Rik rna, D4Wsu53e rna, Lrrc71 rna, Rcl1 rna, Arhgap23 rna, Ahcy rna, Bhlhe40 rna, Cyb5r1 rna, Bag3 rna, Ivns1abp rna, Lphn1 rna, Ak2 rna, Spcs3 rna, Tug1 rna, Nedd8 rna, B4galt1 rna, Pitpnm2 rna, 2410001C21Rik rna, Actc1 rna, Rasal1 rna, Rnf123 rna, TDPOZ1 rna, 1300001I01Rik rna, Xrcc6bp1 rna, Rer1 rna, Cyb5b rna, Pcnp rna, Stmn1 rna, Nup62 rna, Gna11 rna, Ncapd2 rna, Dpp7 rna, Vipas39 rna, Arfgap1 rna, Cd72 rna, Mll2 rna, Klhdc2 rna, Mll3 rna, Rmnd1 rna, 2810008D09Rik rna, Wdr77 rna, Slc35c2 rna, Tlk2 rna, Pdcd6 rna, Irf3 rna, Rgl2 rna, Rrnad1 rna, Clk1 rna, BC005624 rna, Zcchc17 rna, Fermt3 rna, Dync1li1 rna, Ing4 rna, Ace rna, Mettl22 rna, Tef rna, Dnaja3 rna, Pafah1b3 rna, Pdcd11 rna, Atp2a1 rna, Sall1 rna, Ctsa rna, Atg4d rna, Rbm6 rna, Slc25a12 rna, Psmb7 rna, Dctn2 rna, Ino80 rna, Chtop rna, Fbxl3 rna, Bmi1 rna, Csnk1d rna, Arl1 rna, Clcn4-2 rna, Tuba3a rna, Oxct1 rna, Trim25 rna, Tbc1d23 rna, Pnp rna, Mbtd1 rna, Trim11 rna, Akt3 rna, Kif1c rna, Prpsap1 rna, Smap2 rna, Larp1 rna, Olfr456 rna, Supt4h1 rna, Spata2 rna, Uhrf1bp1l rna, Sae1 rna). rna immunoprecipitation, B cell, spleen, PMID 23553835